(Gal)2 (GalNAc)1 (Glc)1 (S)1 (Cer)1
KEGG glycan G10289

Properties
  Mass: 769.7 (Cer)
  Composition: (Gal)2 (GalNAc)1 (Glc)1 (S)1 (Cer)1

Classification
  Lipids > SP  Sphingolipids > SP06 Acidic glycosphingolipids > SP0602 Sulfoglycosphingolipids (sulfatides)
